EC 1.2.1.11: aspartate-semialdehyde dehydrogenase (BRENDA) (part 3 of 4)

Viola, R.E.; Faehnle, C.R.; Blanco, J.; Moore, R.A.; Liu, X.; Arachea, B.T.; Pavlovsky, A.G. The catalytic machinery of a key enzyme in amino acid biosynthesis (2011), J. Amino Acids, 2011, 352538.
Organisms: Candida albicans, Escherichia coli, Methanocaldococcus jannaschii, Streptococcus pneumoniae, Haemophilus influenzae, Vibrio cholerae
Protein: asd (P44801) [Haemophilus influenzae]; asd1 (Q9KQG2) [Vibrio cholerae]
Natural substrates and products: L-4-aspartyl phosphate + NADPH + H+ <=> L-aspartate 4-semialdehyde + phosphate + NADP+ [Escherichia coli, Streptococcus pneumoniae, Candida albicans, Methanocaldococcus jannaschii, Haemophilus influenzae, Vibrio cholerae]
Substrates and products: L-aspartate 4-semialdehyde + phosphate + NADP+ <=> L-4-aspartyl phosphate + NADPH + H+ [Escherichia coli, Streptococcus pneumoniae, Candida albicans, Methanocaldococcus jannaschii, Haemophilus influenzae, Vibrio cholerae]
Cofactors: NADP+ [Escherichia coli, Streptococcus pneumoniae, Candida albicans, Methanocaldococcus jannaschii, Haemophilus influenzae, Vibrio cholerae]; NADPH [Escherichia coli, Streptococcus pneumoniae, Candida albicans, Methanocaldococcus jannaschii, Haemophilus influenzae, Vibrio cholerae]
Function: metabolism (aspartate beta-semialdehyde dehydrogenase is a key enzyme in an essential amino acid biosynthetic pathway catalyzing the second reaction in the aspartate pathway) [Escherichia coli, Streptococcus pneumoniae, Candida albicans, Methanocaldococcus jannaschii, Haemophilus influenzae, Vibrio cholerae]
Variants: C136S (the mutation virtually eliminates catalysis) [Haemophilus influenzae]; E243D (the mutant shows 1.2% activity compared to the wild type enzyme) [Haemophilus influenzae]; H277N (the mutant shows 1% activity compared to the wild type enzyme) [Haemophilus influenzae]; K246R (the mutant shows 3.3% activity compared to the wild type enzyme) [Haemophilus influenzae]; R103K (the mutant shows 0.4% activity compared to the wild type enzyme) [Haemophilus influenzae]; R103L (the mutant shows 0.07% activity compared to the wild type enzyme) [Haemophilus influenzae]; R267L (the mutant shows 9.5% activity compared to the wild type enzyme) [Haemophilus influenzae]; R270K (the mutant shows 0.1% activity compared to the wild type enzyme) [Haemophilus influenzae]
Subunits: homodimer [Escherichia coli, Streptococcus pneumoniae, Candida albicans, Methanocaldococcus jannaschii, Haemophilus influenzae, Vibrio cholerae]
Names used: ASADH [Escherichia coli, Streptococcus pneumoniae, Candida albicans, Methanocaldococcus jannaschii, Haemophilus influenzae, Vibrio cholerae]; aspartate-beta-semialdehyde dehydrogenase [Escherichia coli, Streptococcus pneumoniae, Candida albicans, Methanocaldococcus jannaschii, Haemophilus influenzae, Vibrio cholerae]

Evitt, A.S.; Cox, R.J. Synthesis and evaluation of conformationally restricted inhibitors of aspartate semialdehyde dehydrogenase (2011), Mol. Biosyst., 7, 1564-1575.
Organisms: Salmonella enterica
Natural substrates and products: L-4-aspartyl phosphate + NADPH + H+ <=> L-aspartate 4-semialdehyde + phosphate + NADP+; L-aspartate 4-semialdehyde + phosphate + NADP+ <=> L-4-aspartyl phosphate + NADPH + H+
Cofactors: NADP+
Inhibitors (-): cis-5-phosphonic acid pipecolic acid; pipecolic acid-5-(R)-phosphate hydrochloric acid; pipecolic acid-5-(S)-phosphate hydrochloric acid; trans-5-phosphonic acid pipecolic acid
KM: 0.032 mM for phosphate (in 0.2 M bicine buffer, pH 8.6, at 25°C); 0.16 mM for L-4-aspartyl phosphate (in 0.2 M bicine buffer, pH 8.6, at 25°C); 0.17 mM for L-aspartate 4-semialdehyde (in 0.2 M bicine buffer, pH 8.6, at 25°C)
kcat/KM: 236 mM-1 s-1 for L-aspartate 4-semialdehyde (in 0.2 M bicine buffer, pH 8.6, at 25°C); 265 mM-1 s-1 for phosphate (in 0.2 M bicine buffer, pH 8.6, at 25°C)
Subunits: homodimer (2 * 39000, SDS-PAGE)
Molecular weight: 39000 Da (2 * 39000, SDS-PAGE)
Cloning: expressed in Escherichia coli
Names used: ASADH; aspartate semialdehyde dehydrogenase

Santander, J.; Xin, W.; Yang, Z.; Curtiss, R. The aspartate-semialdehyde dehydrogenase of Edwardsiella ictaluri and its use as balanced-lethal system in fish vaccinology (2010), PLoS ONE, 5, e15944.
Organisms: Edwardsiella ictaluri, Edwardsiella ictaluri 93-146
Protein: C5BB06 [Edwardsiella ictaluri, Edwardsiella ictaluri 93-146]
Natural substrates and products: L-aspartate 4-semialdehyde + phosphate + NADP+ -> L-4-aspartyl phosphate + NADPH + H+ [Edwardsiella ictaluri, Edwardsiella ictaluri 93-146]
Cofactors: NADP+ [Edwardsiella ictaluri]
Function: malfunction (deletion of the asdA gene precluded the growth of Edwardsiella ictaluri in absence of diaminopimelic acid) [Edwardsiella ictaluri]
Names used: AsdA [Edwardsiella ictaluri]

Dahal, G.; Viola, R.E. Structure of a fungal form of aspartate semialdehyde dehydrogenase from Cryptococcus neoformans (2015), Acta Crystallogr. Sect. F, 71, 1365-1371 .
Organisms: Cryptococcus neoformans var. neoformans, Cryptococcus neoformans var. neoformans ATCC MYA-565
Protein: CNA02450 (Q5KPK7) (serotype D) [Cryptococcus neoformans var. neoformans, Cryptococcus neoformans var. neoformans ATCC MYA-565]
Natural substrates and products: L-aspartate 4-semialdehyde + phosphate + NADP+ <=> L-4-aspartyl phosphate + NADPH + H+ [Cryptococcus neoformans var. neoformans, Cryptococcus neoformans var. neoformans ATCC MYA-565]
Cofactors: NADP+ (the NADP+-binding domain consists of mixed beta-strands flanked on both sides with alpha-helices, with seven beta-strands, five alpha-helices and two 310-helices) [Cryptococcus neoformans var. neoformans]; NADPH [Cryptococcus neoformans var. neoformans]
Function: metabolism (aspartate-semialdehyde dehydrogenase catalyzes the reductive dephosphorylation of the substrate beta-aspartyl phosphate into aspartate semialdehyde, a key intermediate in the aspartate biosynthetic pathway and functions at a critical junction in the aspartate biosynthetic pathway) [Cryptococcus neoformans var. neoformans]; The structure of CnASADH belongs to the Rossmann-fold superfamily of pyridine-linked dehydrogenases and shares the same overall monomeric structural features as the other ASADHs for which structures are determined [Cryptococcus neoformans var. neoformans]; physiological function (the enzyme catalyzes the NADPH-dependent reductive dephosphorylation of 4-aspartyl phosphate to produce the key intermediate aspartate semialdehyde) [Cryptococcus neoformans var. neoformans]
Subunits: enzyme secondary structure, crystal structure analysis and comparisons, the C-terminal domain consists of six beta-strands, six alpha-helices and a single 310-helix that represent the catalytic site and the dimerization interface, detailed overview [Cryptococcus neoformans var. neoformans]; tetramer (dimer of dimers, 4 * 40000, about, recombinant His-tagged enzyme, SDS-PAGE) [Cryptococcus neoformans var. neoformans]
Molecular weight: 160000 Da (recombinant His-tagged enzyme, gel filtration) [Cryptococcus neoformans var. neoformans]
pH optimum: 8.6 (assay at) [Cryptococcus neoformans var. neoformans]
Crystal structure: purified recombinant C-terminally His-tagged enzyme, hanging drop vapour diffusion method, crystallization screening, mixing of 9 mg/ml protein solution with reservoir solution containing 10% PEG 8000, 6% ethylene glycol, 0.1 M HEPES pH 7.5, in a 2:1 ration, at 20°C, crystals are cocrystallized with 4 mM NADP+, X-ray diffraction structure determination and analysis at 2.6 A resolution, modeling by molecular replacement [Cryptococcus neoformans var. neoformans]
Cloning: gene CNA02450, codon-optimized, recombinant expression of C-terminally His-tagged enzyme ASADH in Escherichia coli strain BL21(DE3) [Cryptococcus neoformans var. neoformans]
Purification: recombinant C-terminally His-tagged enzyme ASADH from Escherichia coli strain BL21(DE3) by nickel affinity chromatography, dialysis, and ultrafiltration [Cryptococcus neoformans var. neoformans]
Application: drug development (the enzyme is a validated target for antimicrobial drug design) [Cryptococcus neoformans var. neoformans]
Names used: ASADH [Cryptococcus neoformans var. neoformans]; CNA02450 [Cryptococcus neoformans var. neoformans]

Dahal, G.P.; Viola, R.E. Structure of a fungal form of aspartate-semialdehyde dehydrogenase from Aspergillus fumigatus (2017), Acta Crystallogr. Sect. F, 73, 36-44 .
Organisms: Aspergillus fumigatus, Aspergillus fumigatus ATCC MYA-4609, no activity in Homo sapiens
Protein: hom2 (Q4WWR8) [Aspergillus fumigatus, Aspergillus fumigatus ATCC MYA-4609]; and other mammals [no activity in Homo sapiens]
Natural substrates and products: L-aspartate 4-semialdehyde + phosphate + NADP+ <=> L-4-aspartyl phosphate + NADPH + H+ [Aspergillus fumigatus, Aspergillus fumigatus ATCC MYA-4609]
Cofactors: NADP+ [Aspergillus fumigatus]; NADPH [Aspergillus fumigatus]
Function: metabolism (aspartate-semialdehyde dehydrogenase catalyzes the reductive dephosphorylation of the substrate beta-aspartyl phosphate into aspartate semialdehyde, a key intermediate in the aspartate biosynthetic pathway and functions at a critical junction in the aspartate biosynthetic pathway) [Aspergillus fumigatus]; active site structure analysis and comparison, detailed overview [Aspergillus fumigatus]; physiological function (the enzyme catalyzes the NADPH-dependent reductive dephosphorylation of 4-aspartyl phosphate to produce the key intermediate aspartate semialdehyde) [Aspergillus fumigatus]
Subunits: dimer (enzyme AfASADH displays a crystallographic dimer) [Aspergillus fumigatus]; enzyme secondary structure, crystal structure analysis, detailed overview [Aspergillus fumigatus]
Crystal structure: purified recombinant C-terminally His-tagged enzyme, hanging drop vapour diffusion method, crystallization screening, mixing of 0.001 ml protein solution plus 0.001 ml reservoir solution containing 1.9 M ammonium sulfate, 100 mM Bis-Tris, pH 6.5, at 20°C, crystals are either soaked or cocrystallized with 5 mM NADP+ and with several moderate inhibitors that are identified from fragment library screening, crystal cryoprotection with reservoir solution containing 20% v/v ethylene glycol, X-ray diffraction structure determination and analysis at 2.8-3.2 A resolution, modeling by molecular replacement using CaASADH, PDB ID 3hsk, as the search model [Aspergillus fumigatus]
Cloning: gene AFUA_3G06830, codon-optimized, recombinant expression of C-terminally His-tagged enzyme ASADH in Escherichia coli strain BL21(DE3) [Aspergillus fumigatus]
Purification: recombinant C-terminally His-tagged enzyme ASADH from Escherichia coli strain BL21(DE3) by nickel affinity and anion exchange chromatography, and dialysis [Aspergillus fumigatus]
Application: drug development (the enzyme is a validated target for antimicrobial drug design) [Aspergillus fumigatus]
Names used: AFUA_3G06830 [Aspergillus fumigatus]; ASADH [Aspergillus fumigatus]

Oogai, Y.; Yamaguchi, M.; Kawada-Matsuo, M.; Sumitomo, T.; Kawabata, S.; Komatsuzawa, H. Lysine and threonine biosynthesis from aspartate contributes to Staphylococcus aureus growth in calf serum (2016), Appl. Environ. Microbiol., 82, 6150-6157 .
Organisms: Staphylococcus aureus, Staphylococcus aureus MW2
Protein: methicillin resistant [Staphylococcus aureus, Staphylococcus aureus MW2]
Natural substrates and products: L-aspartate 4-semialdehyde + phosphate + NADP+ <=> L-4-aspartyl phosphate + NADPH + H+ [Staphylococcus aureus, Staphylococcus aureus MW2]
Cofactors: NADP+ [Staphylococcus aureus]; NADPH [Staphylococcus aureus]
Function: malfunction (the aspartate semialdehyde dehydrogenase (asd)-inactivated mutant exhibits significantly reduced growth in calf serum compared with the wild-type. The mutant also exhibits significantly reduced growth in medium, mimicking the concentrations of amino acids and glucose in calf serum, but can be recovered by addition of lysine and threonine) [Staphylococcus aureus]; metabolism (Asd is an essential enzyme for the biosynthesis of lysine, methionine, and threonine from aspartate) [Staphylococcus aureus]
Variants: construction of and screening of a library of 2914 transposon-insertional mutants in the Staphylococcus aureus MW2 strain, identification of aspartate semialdehyde dehydrogenase (asd)-inactivated mutant, and inactivated mutants of lysA and thrC defective in lysine and threonine bioynthesis. Identification of Tn551 insertion sites, the Tn551 insertion sites of M3-91 and M17-9 are 276 bp and 347 bp from the initiation of the asd gene, respectively [Staphylococcus aureus]
Names used: Asd [Staphylococcus aureus]

Thangavelu, B.; Bhansali, P.; Viola, R.E. Elaboration of a fragment library hit produces potent and selective aspartate semialdehyde dehydrogenase inhibitors (2015), Bioorg. Med. Chem., 23, 6622-6631 .
Organisms: Streptococcus pneumoniae, Vibrio cholerae serotype O1
Natural substrates and products: L-aspartate 4-semialdehyde + phosphate + NADP+ <=> L-4-aspartyl phosphate + NADPH + H+ [Streptococcus pneumoniae, Vibrio cholerae serotype O1]
Cofactors: NADP+ [Streptococcus pneumoniae, Vibrio cholerae serotype O1]; NADPH [Streptococcus pneumoniae, Vibrio cholerae serotype O1]
Inhibitors (-): 4-([[(1S)-1-carboxy-2-hydroxyethyl]amino]methyl)benzene-1,2-dicarboxylic acid [Streptococcus pneumoniae, Vibrio cholerae serotype O1]; 4-([[(1S)-1-carboxyethyl]amino]methyl)benzene-1,2-dicarboxylic acid [Streptococcus pneumoniae, Vibrio cholerae serotype O1]; the ASADH enzyme family shares the same substrate binding and active site catalytic groups, but the enzymes from representative bacterial and fungal species show different inhibition patterns when previously screened against low molecular weight inhibitors identified from fragment library screening. ASADH inhibitor development, overview [Streptococcus pneumoniae]; the ASADH enzyme family shares the same substrate binding and active site catalytic groups, but the enzymes from representative bacterial and fungal species show different inhibition patterns when previously screened against low molecular weight inhibitors identified from fragment library screening. ASADH inhibitor development, overview. No inhibition by 4-([[(1S)-1-carboxy-2-hydroxyethyl]amino]methyl)benzene-1,2-dicarboxylic acid, N-(4-bromobenzyl)-N-carboxyethyl-3,4-dicarboxybenzylamine , and N-(4-trifluoromethylbenzyl)-N-carboxymethyl-3,4-dicarboxybenzylamine [Vibrio cholerae serotype O1]; N-((4-(2-benzyl)vinyl)benzyl)-N-carboxymethyl-3,4-dicarboxybenzylamine [Streptococcus pneumoniae, Vibrio cholerae serotype O1]; N-(1-naphthyl)-N-carboxymethyl-3,4-dicarboxybenzylamine [Streptococcus pneumoniae, Vibrio cholerae serotype O1]; N-(2-bromobenzyl)-N-carboxymethyl-3,4-dicarboxybenzylamine [Streptococcus pneumoniae, Vibrio cholerae serotype O1]; N-(2-methylbenzyl)-N-carboxymethyl-3,4-dicarboxybenzylamine [Streptococcus pneumoniae, Vibrio cholerae serotype O1]; N-(2-naphthyl)-N-carboxymethyl-3,4-dicarboxybenzylamine [Streptococcus pneumoniae, Vibrio cholerae serotype O1]; N-(2-trifluoromethoxybenzyl)-N-carboxymethyl-3,4-dicarboxybenzylamine [Streptococcus pneumoniae, Vibrio cholerae serotype O1]; N-(2-trifluoromethylbenzyl)-N-carboxymethyl-3,4-dicarboxybenzylamine [Streptococcus pneumoniae, Vibrio cholerae serotype O1]; N-(3-bromobenzyl)-N-carboxymethyl-3,4-dicarboxybenzylamine [Streptococcus pneumoniae, Vibrio cholerae serotype O1]; N-(3-methylbenzyl)-N-carboxymethyl-3,4-dicarboxybenzylamine [Streptococcus pneumoniae, Vibrio cholerae serotype O1]; N-(3-trifluoromethoxybenzyl)-N-carboxymethyl-3,4-dicarboxybenzylamine [Streptococcus pneumoniae, Vibrio cholerae serotype O1]; N-(3-trifluoromethylbenzyl)-N-carboxymethyl-3,4-dicarboxybenzylamine [Streptococcus pneumoniae, Vibrio cholerae serotype O1]; N-(4-(2-perfluoropropyl))-N-carboxymethyl-3,4-dicarboxybenzylamine [Streptococcus pneumoniae, Vibrio cholerae serotype O1]; N-(4-biphenyl)-N-carboxymethyl-3,4-dicarboxybenzylamine [Streptococcus pneumoniae, Vibrio cholerae serotype O1]; N-(4-bromobenzyl)-N-(2-carboxy)ethyl-3,4-dicarboxybenzylamine [Streptococcus pneumoniae]; N-(4-bromobenzyl)-N-carboxymethyl-3,4-dicarboxybenzylamine [Streptococcus pneumoniae, Vibrio cholerae serotype O1]; N-(4-carboxamidebenzyl)-N-carboxymethyl-3,4-dicarboxybenzylamine [Streptococcus pneumoniae, Vibrio cholerae serotype O1]; N-(4-carboxybenzyl)-N-carboxymethyl-3,4-dicarboxybenzylamine [Streptococcus pneumoniae, Vibrio cholerae serotype O1]; N-(4-difluoromethoxybenzyl)-N-carboxymethyl-3,4-dicarboxybenzylamine [Streptococcus pneumoniae, Vibrio cholerae serotype O1]; N-(4-methylbenzyl)-N-carboxymethyl-3,4-dicarboxybenzylamine [Streptococcus pneumoniae, Vibrio cholerae serotype O1]; N-(4-t-butylbenzyl)-N-carboxymethyl-3,4-dicarboxybenzylamine [Streptococcus pneumoniae, Vibrio cholerae serotype O1]; N-(4-trifluoromethoxybenzyl)-N-carboxymethyl-3,4-dicarboxybenzylamine [Streptococcus pneumoniae, Vibrio cholerae serotype O1]; N-(4-trifluoromethylbenzyl)-N-carboxymethyl-3,4-dicarboxybenzylamine [Streptococcus pneumoniae, Vibrio cholerae serotype O1]; N-(ethylmorpholino)-N-carboxymethyl-3,4-dicarboxybenzylamine [Streptococcus pneumoniae, Vibrio cholerae serotype O1]; N-acetal-N-carboxymethyl-3,4-dicarboxybenzylamine [Streptococcus pneumoniae, Vibrio cholerae serotype O1]
Inhibitors (-): N-acetonitrile, N-carboxymethyl-3,4-dicarboxybenzylamine [Streptococcus pneumoniae, Vibrio cholerae serotype O1]; N-allyl, N-carboxymethyl-3,4-dicarboxybenzylamine [Streptococcus pneumoniae, Vibrio cholerae serotype O1]; N-benzyl, N-carboxymethyl-3,4-dicarboxybenzylamine [Streptococcus pneumoniae, Vibrio cholerae serotype O1]; N-carboxyethyl-3,4-dicarboxybenzylamine [Streptococcus pneumoniae, Vibrio cholerae serotype O1]; N-carboxymethyl-3,4-dicarboxybenzylamine [Streptococcus pneumoniae, Vibrio cholerae serotype O1]; N-methyl, N-carboxymethyl-3,4-dicarboxybenzylamine [Streptococcus pneumoniae, Vibrio cholerae serotype O1]
Ki: 0.009 mM for N-(4-(2-perfluoropropyl))-N-carboxymethyl-3,4-dicarboxybenzylamine (pH 8.6, 22°C) [Streptococcus pneumoniae]; 0.012 mM for N-(4-biphenyl)-N-carboxymethyl-3,4-dicarboxybenzylamine (pH 8.6, 22°C) [Streptococcus pneumoniae]; 0.016 mM for N-(4-t-butylbenzyl)-N-carboxymethyl-3,4-dicarboxybenzylamine (pH 8.6, 22°C) [Streptococcus pneumoniae]; 0.024 mM for N-(4-trifluoromethylbenzyl)-N-carboxymethyl-3,4-dicarboxybenzylamine (pH 8.6, 22°C) [Streptococcus pneumoniae]; 0.036 mM for N-(4-trifluoromethoxybenzyl)-N-carboxymethyl-3,4-dicarboxybenzylamine (pH 8.6, 22°C) [Streptococcus pneumoniae]; 0.054 mM for N-(4-difluoromethoxybenzyl)-N-carboxymethyl-3,4-dicarboxybenzylamine (pH 8.6, 22°C) [Streptococcus pneumoniae]; 0.057 mM for N-(4-bromobenzyl)-N-carboxymethyl-3,4-dicarboxybenzylamine (pH 8.6, 22°C) [Streptococcus pneumoniae]; 0.063 mM for N-(4-methylbenzyl)-N-carboxymethyl-3,4-dicarboxybenzylamine (pH 8.6, 22°C) [Streptococcus pneumoniae]; 0.072 mM for N-(4-carboxybenzyl)-N-carboxymethyl-3,4-dicarboxybenzylamine (pH 8.6, 22°C) [Streptococcus pneumoniae]; 0.176 mM for N-(ethylmorpholino)-N-carboxymethyl-3,4-dicarboxybenzylamine (pH 8.6, 22°C) [Streptococcus pneumoniae]; 0.22 mM for N-acetonitrile, N-carboxymethyl-3,4-dicarboxybenzylamine (pH 8.6, 22°C) [Streptococcus pneumoniae]; 0.229 mM for N-(4-carboxamidebenzyl)-N-carboxymethyl-3,4-dicarboxybenzylamine (pH 8.6, 22°C) [Streptococcus pneumoniae]; 0.246 mM for N-carboxymethyl-3,4-dicarboxybenzylamine (pH 8.6, 22°C) [Streptococcus pneumoniae]; 0.276 mM for N-acetal-N-carboxymethyl-3,4-dicarboxybenzylamine (pH 8.6, 22°C) [Streptococcus pneumoniae]; 0.296 mM for 4-([[(1S)-1-carboxyethyl]amino]methyl)benzene-1,2-dicarboxylic acid (pH 8.6, 22°C) [Streptococcus pneumoniae]; 0.296 mM for N-methyl, N-carboxymethyl-3,4-dicarboxybenzylamine (pH 8.6, 22°C) [Streptococcus pneumoniae]; 0.297 mM for N-benzyl, N-carboxymethyl-3,4-dicarboxybenzylamine (pH 8.6, 22°C) [Streptococcus pneumoniae]; 0.303 mM for N-allyl, N-carboxymethyl-3,4-dicarboxybenzylamine (pH 8.6, 22°C) [Streptococcus pneumoniae]; 0.324 mM for 4-([[(1S)-1-carboxy-2-hydroxyethyl]amino]methyl)benzene-1,2-dicarboxylic acid (pH 8.6, 22°C) [Streptococcus pneumoniae]; 0.329 mM for N-(2-naphthyl)-N-carboxymethyl-3,4-dicarboxybenzylamine (pH 8.6, 22°C) [Streptococcus pneumoniae]; 0.396 mM for N-(1-naphthyl)-N-carboxymethyl-3,4-dicarboxybenzylamine (pH 8.6, 22°C) [Streptococcus pneumoniae]; 0.427 mM for N-(3-trifluoromethoxybenzyl)-N-carboxymethyl-3,4-dicarboxybenzylamine (pH 8.6, 22°C) [Streptococcus pneumoniae]; 0.43 mM for N-(3-methylbenzyl)-N-carboxymethyl-3,4-dicarboxybenzylamine (pH 8.6, 22°C) [Streptococcus pneumoniae]; 0.441 mM for N-(3-trifluoromethylbenzyl)-N-carboxymethyl-3,4-dicarboxybenzylamine (pH 8.6, 22°C) [Streptococcus pneumoniae]; 0.442 mM for N-(3-bromobenzyl)-N-carboxymethyl-3,4-dicarboxybenzylamine (pH 8.6, 22°C) [Streptococcus pneumoniae]; 0.476 mM for N-((4-(2-benzyl)vinyl)benzyl)-N-carboxymethyl-3,4-dicarboxybenzylamine (pH 8.6, 22°C) [Streptococcus pneumoniae]; 0.498 mM for N-acetonitrile, N-carboxymethyl-3,4-dicarboxybenzylamine (pH 8.6, 22°C) [Vibrio cholerae serotype O1]; 0.509 mM for N-(2-trifluoromethylbenzyl)-N-carboxymethyl-3,4-dicarboxybenzylamine (pH 8.6, 22°C) [Streptococcus pneumoniae]; 0.524 mM for N-(2-methylbenzyl)-N-carboxymethyl-3,4-dicarboxybenzylamine (pH 8.6, 22°C) [Streptococcus pneumoniae]; 0.528 mM for N-carboxymethyl-3,4-dicarboxybenzylamine (pH 8.6, 22°C) [Vibrio cholerae serotype O1]; 0.529 mM for N-(2-bromobenzyl)-N-carboxymethyl-3,4-dicarboxybenzylamine (pH 8.6, 22°C) [Streptococcus pneumoniae]; 0.54 mM for N-(2-trifluoromethoxybenzyl)-N-carboxymethyl-3,4-dicarboxybenzylamine (pH 8.6, 22°C) [Streptococcus pneumoniae]; 0.608 mM for N-(4-methylbenzyl)-N-carboxymethyl-3,4-dicarboxybenzylamine (pH 8.6, 22°C) [Vibrio cholerae serotype O1]; 0.609 mM for 4-([[(1S)-1-carboxyethyl]amino]methyl)benzene-1,2-dicarboxylic acid (pH 8.6, 22°C) [Vibrio cholerae serotype O1]; 0.628 mM for N-(4-trifluoromethylbenzyl)-N-carboxymethyl-3,4-dicarboxybenzylamine (pH 8.6, 22°C) [Vibrio cholerae serotype O1]
Ki: 0.629 mM for N-(4-bromobenzyl)-N-carboxymethyl-3,4-dicarboxybenzylamine (pH 8.6, 22°C) [Vibrio cholerae serotype O1]; 0.634 mM for N-(4-biphenyl)-N-carboxymethyl-3,4-dicarboxybenzylamine (pH 8.6, 22°C) [Vibrio cholerae serotype O1]; 0.635 mM for N-(4-carboxybenzyl)-N-carboxymethyl-3,4-dicarboxybenzylamine (pH 8.6, 22°C) [Vibrio cholerae serotype O1]; 0.639 mM for N-(4-(2-perfluoropropyl))-N-carboxymethyl-3,4-dicarboxybenzylamine (pH 8.6, 22°C) [Vibrio cholerae serotype O1]; 0.648 mM for N-(4-t-butylbenzyl)-N-carboxymethyl-3,4-dicarboxybenzylamine (pH 8.6, 22°C) [Vibrio cholerae serotype O1]; 0.649 mM for N-(4-carboxamidebenzyl)-N-carboxymethyl-3,4-dicarboxybenzylamine (pH 8.6, 22°C) [Vibrio cholerae serotype O1]; 0.654 mM for 4-([[(1S)-1-carboxy-2-hydroxyethyl]amino]methyl)benzene-1,2-dicarboxylic acid (pH 8.6, 22°C) [Vibrio cholerae serotype O1]; 0.655 mM for N-acetal-N-carboxymethyl-3,4-dicarboxybenzylamine (pH 8.6, 22°C) [Vibrio cholerae serotype O1]; 0.663 mM for N-allyl, N-carboxymethyl-3,4-dicarboxybenzylamine (pH 8.6, 22°C) [Vibrio cholerae serotype O1]; 0.663 mM for N-(4-trifluoromethoxybenzyl)-N-carboxymethyl-3,4-dicarboxybenzylamine (pH 8.6, 22°C) [Vibrio cholerae serotype O1]; 0.665 mM for N-(3-bromobenzyl)-N-carboxymethyl-3,4-dicarboxybenzylamine (pH 8.6, 22°C) [Vibrio cholerae serotype O1]; 0.675 mM for N-methyl, N-carboxymethyl-3,4-dicarboxybenzylamine (pH 8.6, 22°C) [Vibrio cholerae serotype O1]; 0.678 mM for N-(3-trifluoromethylbenzyl)-N-carboxymethyl-3,4-dicarboxybenzylamine (pH 8.6, 22°C) [Vibrio cholerae serotype O1]; 0.684 mM for N-(3-trifluoromethoxybenzyl)-N-carboxymethyl-3,4-dicarboxybenzylamine (pH 8.6, 22°C) [Vibrio cholerae serotype O1]; 0.69 mM for N-(3-methylbenzyl)-N-carboxymethyl-3,4-dicarboxybenzylamine (pH 8.6, 22°C) [Vibrio cholerae serotype O1]; 0.692 mM for N-(ethylmorpholino)-N-carboxymethyl-3,4-dicarboxybenzylamine (pH 8.6, 22°C) [Vibrio cholerae serotype O1]; 0.696 mM for N-benzyl, N-carboxymethyl-3,4-dicarboxybenzylamine (pH 8.6, 22°C) [Vibrio cholerae serotype O1]; 0.698 mM for N-(4-difluoromethoxybenzyl)-N-carboxymethyl-3,4-dicarboxybenzylamine (pH 8.6, 22°C) [Vibrio cholerae serotype O1]; 0.708 mM for N-(2-trifluoromethoxybenzyl)-N-carboxymethyl-3,4-dicarboxybenzylamine (pH 8.6, 22°C) [Vibrio cholerae serotype O1]; 0.721 mM for N-(2-methylbenzyl)-N-carboxymethyl-3,4-dicarboxybenzylamine (pH 8.6, 22°C) [Vibrio cholerae serotype O1]; 0.724 mM for N-(2-naphthyl)-N-carboxymethyl-3,4-dicarboxybenzylamine (pH 8.6, 22°C) [Vibrio cholerae serotype O1]; 0.727 mM for N-(2-trifluoromethylbenzyl)-N-carboxymethyl-3,4-dicarboxybenzylamine (pH 8.6, 22°C) [Vibrio cholerae serotype O1]; 0.737 mM for N-(2-bromobenzyl)-N-carboxymethyl-3,4-dicarboxybenzylamine (pH 8.6, 22°C) [Vibrio cholerae serotype O1]; 0.749 mM for N-(1-naphthyl)-N-carboxymethyl-3,4-dicarboxybenzylamine (pH 8.6, 22°C) [Vibrio cholerae serotype O1]; 1.1 mM for N-((4-(2-benzyl)vinyl)benzyl)-N-carboxymethyl-3,4-dicarboxybenzylamine (pH 8.6, 22°C) [Vibrio cholerae serotype O1]; 2.4 mM for N-carboxyethyl-3,4-dicarboxybenzylamine (pH 8.6, 22°C) [Streptococcus pneumoniae]; 3.6 mM for N-(4-bromobenzyl)-N-(2-carboxy)ethyl-3,4-dicarboxybenzylamine (pH 8.6, 22°C) [Streptococcus pneumoniae]; 3.8 mM for N-(4-trifluoromethylbenzyl)-N-carboxymethyl-3,4-dicarboxybenzylamine (pH 8.6, 22°C) [Streptococcus pneumoniae]
Function: evolution (the ASADH enzyme family shares the same substrate binding and active site catalytic groups, but the enzymes from representative bacterial and fungal species show different inhibition patterns when previously screened against low molecular weight inhibitors identified from fragment library screening) [Streptococcus pneumoniae, Vibrio cholerae serotype O1]; metabolism (aspartate-beta-semialdehyde dehydrogenase lies at the first branch point in the aspartate metabolic pathway which leads to the biosynthesis of several essential amino acids and some important metabolites. This pathway is crucial for many metabolic processes in plants and microbes like bacteria and fungi, but is absent in mammals) [Streptococcus pneumoniae, Vibrio cholerae serotype O1]
pH optimum: 8.6 (assay at) [Streptococcus pneumoniae, Vibrio cholerae serotype O1]
Temperature optimum: 22 °C (assay at room temperature) [Streptococcus pneumoniae, Vibrio cholerae serotype O1]
Application: drug development (ASADH family enzymes are attractive potential targets for development of antibiotics with novel modes of action) [Streptococcus pneumoniae, Vibrio cholerae serotype O1]
Names used: ASADH [Streptococcus pneumoniae, Vibrio cholerae serotype O1]; aspartate-beta-semialdehyde dehydrogenase [Streptococcus pneumoniae, Vibrio cholerae serotype O1]

Xu, X.; Chen, J.; Wang, Q.; Duan, C.; Li, Y.; Wang, R.; Yang, S. Mutagenesis of key residues in the binding center of L-aspartate-beta-semialdehyde dehydrogenase from Escherichia coli enhances utilization of the cofactor NAD(H) (2016), ChemBioChem, 17, 56-64 .
Organisms: Escherichia coli
Protein: asd (P0A9Q9) (MG1655)
Natural substrates and products: L-aspartate 4-semialdehyde + phosphate + NADP+ <=> L-4-aspartyl phosphate + NADPH + H+
Substrates and products: L-aspartate 4-semialdehyde + phosphate + NAD+ <=> L-4-aspartyl phosphate + NADH + H+
Cofactors: cofactor modes of wild-type and mutant enzymes determined by molecular modeling; NAD+ (very low activity with the wild-type enzyme, but 44fold and 66fold higher activity with enzyme mutants Q350N and Q350N/H171A, respectively, compared to the wild-type); NADH; NADP+ (highly preferred by the wild-type enzyme); NADPH
KM: 0.0026 mM for NADP+ (recombinant mutant Q350N/H171A, pH 9.0, 30°C); 0.0057 mM for NADP+ (recombinant mutant Q350N, pH 9.0, 30°C); 0.2 mM for NADP+ (recombinant wild-type enzyme, pH 9.0, 30°C); 2.2 mM for NAD+ (recombinant mutant Q350N/H171A, pH 9.0, 30°C); 2.5 mM for NAD+ (recombinant mutant Q350N, pH 9.0, 30°C); 11.4 mM for NAD+ (recombinant wild-type enzyme, pH 9.0, 30°C)
kcat: 9.5 s-1 for NAD+ (recombinant wild-type enzyme, pH 9.0, 30°C); 13.4 s-1 for NADP+ (recombinant mutant Q350N/H171A, pH 9.0, 30°C); 53.4 s-1 for NADP+ (recombinant mutant Q350N, pH 9.0, 30°C); 86.2 s-1 for NAD+ (recombinant mutant Q350N, pH 9.0, 30°C); 115.2 s-1 for NAD+ (recombinant mutant Q350N/H171A, pH 9.0, 30°C); 258 s-1 for NADP+ (recombinant wild-type enzyme, pH 9.0, 30°C)
kcat/KM: 0.8 mM-1 s-1 for NAD+ (recombinant wild-type enzyme, pH 9.0, 30°C); 35.1 mM-1 s-1 for NAD+ (recombinant mutant Q350N, pH 9.0, 30°C); 53.3 mM-1 s-1 for NAD+ (recombinant mutant Q350N/H171A, pH 9.0, 30°C); 1124.9 mM-1 s-1 for NADP+ (recombinant wild-type enzyme, pH 9.0, 30°C); 5135.9 mM-1 s-1 for NADP+ (recombinant mutant Q350N/H171A, pH 9.0, 30°C); 9612.8 mM-1 s-1 for NADP+ (recombinant mutant Q350N, pH 9.0, 30°C)
Function: metabolism (the enzyme has a rate-limiting key function in the biosynthesis of amino acids L-threonine, L-lysine, and L-isoleucine from L-aspartate via L-homoserine)
Variants: A163S (site-directed mutagenesis, the mutant shows almost unaltered cofactor specificity compared to the wild-type enzyme); H171 (site-directed mutagenesis, the mutant shows almost unaltered cofactor specificity compared to the wild-type enzyme); L351V (site-directed mutagenesis, the mutant shows unaltered cofactor specificity compared to the wild-type enzyme); Q350N (site-directed mutagenesis, the mutant shows 44fold increased activity with NAD+ compared to the wild-type enzyme and can also also utilize NADH efficiently. Unlike the wild-type enzyme, mutants Q350N and Q350N/H171A are able to synthesize L-homoserine from aspartate efficiently with NADH as a cofactor); Q350N/H171A Q350N (site-directed mutagenesis, the mutant shows 66fold increased activity with NAD+ compared to the wild-type enzyme and can also utilize NADH efficiently. Unlike the wild-type enzyme, mutants Q350N and Q350N/H171A are able to synthesize L-homoserine from aspartate efficiently with NADH as a cofactor); S138Q (site-directed mutagenesis, the mutant shows unaltered cofactor specificity compared to the wild-type enzyme)
pH optimum: 9 (assay at)
Temperature optimum: 30 °C (assay at)
Cloning: gene asd, construction of a genetic ecASADH library by saturation mutagenesis, recombinant expression of His-tagged wild-type and selected mutants in Escherichia coli strain BL21(DE3)
Purification: recombinant His-tagged wild-type and mutants from Escherichia coli strain BL21(DE3) by nickel affinity chromatography
Application: biotechnology (the modofied enzyme with altered substrate specificity using NAD(H) is preferred in biotechnological production of amino acids due to lower costs and higher stability); synthesis (the modofied enzyme with altered substrate specificity using NAD(H) is preferred in biotechnological production of amino acids due to lower costs and higher stability)
Names used: ASADH; L-aspartate-beta-semialdehyde dehydrogenase

Meng, J.; Yang, Y.; Xiao, C.; Guan, Y.; Hao, X.; Deng, Q.; Lu, Z. Identification and validation of aspartic acid semialdehyde dehydrogenase as a new anti-Mycobacterium tuberculosis target (2015), Int. J. Mol. Sci., 16, 23572-23586 .
Organisms: Mycobacterium tuberculosis, Mycobacterium tuberculosis H37Rv
Natural substrates and products: L-aspartate 4-semialdehyde + phosphate + NADP+ <=> L-4-aspartyl phosphate + NADPH + H+ [Mycobacterium tuberculosis, Mycobacterium tuberculosis H37Rv]
Cofactors: NADP+ [Mycobacterium tuberculosis]; NADPH [Mycobacterium tuberculosis]
Function: malfunction (enzyme deficiency or inhibition of enzyme activity leads to 80% reduced cell wall materials compared to the wild-type, in addition to obvious morphological differences, phenotype, overview) [Mycobacterium tuberculosis]
Variants: construction of an gene asadh promoter-replacement mutant Mycobacterium tuberculosis strain, designated MTB::asadh, in which the asadh gene expression is regulated by pristinamycin. Bacterial growth is survival of MTB::asadh in host cells is completely inhibited in the absence of the inducer pristinamycin. The growth of the mutant is rigorously dependent on the presence of the inducer in the medium. The starved mutant exhibits a marked reduction (approximately 80%) in the cell wall materials compared to the wild-type, in addition to obvious morphological differences, phenotype, overview. With the addition of pristinamycin, the cell wall contents and morphology are recovered in a similar manner to those of the wild-type strain. The starved mutant also exhibits almost no pathogenicity in an in vitro model of infection using mouse macrophage J774A.1 cells. The mutant shows a concentration-dependent recovery of pathogenicity with the addition of the inducer [Mycobacterium tuberculosis]
Names used: ASADH [Mycobacterium tuberculosis]; aspartic acid semialdehyde dehydrogenase [Mycobacterium tuberculosis]